MNXR148542: NAD(+)--diphthamide ADP-ribosyltransferase

Reaction: nicotinamide (MNXM216) + Peptide N-(ADP-D-ribosyl)diphthamide (MNXM737378) = Peptide diphthamide (MNXM736860) + NAD(+) (MNXM8)
Not balanced or not checked.
EC numbers: 2.4.2.36 (NAD(+)--diphthamide ADP-ribosyltransferase)

The same reaction in each source database:
- SABIO-RK 3807: NAD+ + Peptide diphthamide = Nicotinamide + Peptide N-(ADP-D-ribosyl)diphthamide
